LEO1 (Leo1, Paf1/RNA polymerase II complex component, homolog (S. cerevisiae))
Signalling relations curated in SPIKE. Organism: Homo sapiens.

- Member of: PAF (complex)
- Interacts with: CTNNB1 (Y2H) [PMID 16630820, 17145710, 17599057]